4,4 -(1-(4-(1-(4-hydroxyphenyl)-1-methylethyl)phenyl)ethylidene)bis(phenol)
Homo sapiens, Comparative Toxicogenomics Database, MeSH C527688

Interactions in context:
- 4,4 -(1-(4-(1-(4-hydroxyphenyl)-1-methylethyl)phenyl)ethylidene)bis(phenol) binds to and results in decreased activity of AR protein (PMID 15950433)
